MAPK6-AKT signaling promotes tumor growth and resistance to mTOR kinase blockade.
Source: Biofactoid, through Pathway Commons. Organism: Homo sapiens.
These relations were computed from reaction records, so a cited paper may support only one of the underlying steps.

Relations between its molecules:
MAPK6 controls phosphorylation of AKT1.

Genes (2): AKT1, MAPK6